Biosynthetic pathway for other chemicals production and main engineering targets
Current Challenges and Opportunities in Non-native Chemical Production by Engineered Yeasts. Jiwon Kim, et al. Front Bioeng Biotechnol. 2020;8:594061. PMC7767886, F5

Biosynthetic pathway for other chemicals production and main engineering targets. (A) A pathway for PHB production. The genes specifically used for S. cerevisiae and Y. lipolytica are indicated with red and black colors, respectively. (B) A pathway for muconic acid production. Cn, Cupriavidus necator; Av, Allochromatium vinosum; PhaA, acetyl-CoA acetyl transferase; PhaB, acetoacetyl-CoA reductase; PhaC, polyhydroxyalkanoate synthase. ARO4K229L, L-tyrosine-feedback-insensitive DAHP synthase; ARO1ΔE, AROM protein without shikimate dehydrogenase domain; PaAroZ, Podospora anserine DHS dehydratase; KpAroY.B, KpAroY.Ciso, Klebsiella pneumonia PCA decarboxylase subunits; CaCatA, Candida albicans catechol 1,2-dioxygenase.

Automatic matches of the figure's words to Homo sapiens gene names (unchecked): PAEP, FLVCR1
